Causal activity model. Organism: Mus musculus.

1. activity of Rhod [PMID 23034183]
   is causally upstream of or within response to fibroblast growth factor [PMID 23034183]
2. activity of Rhod [PMID 23034183]
   is causally upstream of or within cell projection assembly [PMID 23034183]
3. activity of Fgfr1 [PMID 23034183]
   is causally upstream of or within cell projection assembly [PMID 23034183]
4. activity of Rhod [PMID 23034183]
   is causally upstream of or within fibroblast growth factor receptor signaling pathway [PMID 23034183]
5. activity of Rhod [PMID 23034183]
   is causally upstream of or within actin filament polymerization [PMID 23034183]
6. activity of Diaph3 [PMID 23034183]
   is causally upstream of or within actin filament polymerization [PMID 23034183]
7. activity of Rhod [PMID 23034183]
   occurs in: cell projection [PMID 23034183]
8. protein binding, enabled by Rhod [PMID 23034183]
9. protein binding, enabled by Diaph3 [PMID 23034183]
Other statements:
- Diaph3
- Fgfr1
- Rhod
- actin filament polymerization
- cell projection assembly
- fibroblast growth factor receptor signaling pathway
- molecular_function
- response to fibroblast growth factor

Gene products: Diaph3, Fgfr1, Rhod

Model: Diaph3, RhoD, Fgfr1 mouse PMID:23034183